Reaction: pyridoxine 5'-phosphate synthase
KEGG reaction R05838

Equation:
3-Amino-2-oxopropyl phosphate + 1-Deoxy-D-xylulose 5-phosphate <=> Pyridoxine phosphate + Orthophosphate + 2 H2O

Compounds:
H2O (C00001, H2O)
Orthophosphate (C00009, H3PO4)
Pyridoxine phosphate (C00627, C8H12NO6P)
1-Deoxy-D-xylulose 5-phosphate (C11437, C5H11O7P)
3-Amino-2-oxopropyl phosphate (C11638, C3H8NO5P)

Substrate-product pairs:
Pyridoxine phosphate / 3-Amino-2-oxopropyl phosphate (RC01476)

Pathways:
Vitamin B6 metabolism (map00750)
Metabolic pathways (map01100)
Biosynthesis of cofactors (map01240)

Modules:
Pyridoxal phosphate biosynthesis, erythrose-4P => pyridoxal-P (M00124)

Enzymes:
pyridoxine 5'-phosphate synthase (EC 2.6.99.2)

Orthologs:
pyridoxine 5-phosphate synthase (pdxJ, K03474): E. coli pdxJ

Cross-references:
RHEA: 15268
